ARRB2: innate immunity interactions
Curated in InnateDB. Organism: Homo sapiens.

- KIR2DL1 physically associates with ARRB2 (physical association). anti tag coimmunoprecipitation, natural killer cell, acute lymphoblastic leukemia cell line, PMID 19828694
- KIR2DL1 physically associates with ARRB2 (physical association). two hybrid, PMID 21070852
- PTGDR2 physically associates with ARRB2 (physical association). bioluminescence resonance energy transfer, epithelial cell, embryonic kidney cell line, PMID 19010788